Target: TLN2
Organism: Homo sapiens
Identifier: Q9Y4G6
Protein name: Talin-2

Regulation collected from pathway and interaction resources:
1. AR (Androgen receptor) regulates transcription of TLN2 [ARACNe-GTEx, HTRIdb, ReMap, DoRothEA confidence C; PMID 20610535]
2. hsa-miR-132 targets the mRNA of TLN2 [miRTarBase; PMID 22310291, 22330136]
3. Binding partners, no direction known: ITGB2 [IntAct, Lit-BM-17; PMID 19234221]

Intercellular roles and location: intracellular, intracellular intercellular related, plasma membrane